reduced ferredoxin:acetylene oxidoreductase (ATP-hydrolysing)
KEGG reaction R05496

## Equation
Acetylene + Reduced ferredoxin + 2 H+ + ATP + H2O <=> Ethylene + Oxidized ferredoxin + ADP + Orthophosphate

## Compounds
  H2O (C00001, H2O)
  ATP (C00002, C10H16N5O13P3)
  ADP (C00008, C10H15N5O10P2)
  Orthophosphate (C00009, H3PO4)
  H+ (C00080, H)
  Reduced ferredoxin (C00138)
  Oxidized ferredoxin (C00139)
  Acetylene (C01548, C2H2)
  Ethylene (C06547, C2H4)

## Substrate-product pairs
  ATP / ADP (RC00002)
  Acetylene / Ethylene (RC01395)

## Pathways
  Chloroalkane and chloroalkene degradation (map00625)
  Microbial metabolism in diverse environments (map01120)

## Enzymes
  1.18.3.1 Transferred to (EC 1.18.6.1)

## Orthologs
  nitrogenase delta subunit (anfG, K00531)
  nitrogenase molybdenum-iron protein alpha chain (nifD, K02586)
  nitrogenase iron protein NifH (nifH, K02588)
  nitrogenase molybdenum-iron protein beta chain (nifK, K02591)

## Comment
  nitrogenase
